Pathway: oxidative phosphorylation
Organism: Lumbricus terrestris (Common earthworm)

Class: Energy metabolism

Member: Cytochrome c oxidase subunit 1, gene COI, UniProt Q34941, EC 7.1.1.9
  4 Fe(II)-[cytochrome c] + O2 + 8 H(+)(in) => 4 Fe(III)-[cytochrome c] + 2 H2O + 4 H(+)(out) [RHEA:11436]
  Cofactors: heme, Cu cation
  Location: Mitochondrion inner membrane; Multi-pass membrane protein
  Evidence for the pathway: by similarity
